MNXR134519: reaction in the MetaNetX namespace

Reaction: (1R,2S)-epoxypropylphosphonate (MNXM3733) + H2O2 (MNXM732620) = (S)-2-hydroxypropylphosphonate (MNXM732953) + O2 (MNXM735438)
Mass and charge balanced.
EC numbers: 1.1.3.-

The same reaction in each source database:
- ModelSEED rxn03518: O2 + 2-Hydroxypropylphosphonate = H2O2 + Fosfomycin
